MNXR161450: Phospholipid: diacylglycerol acyltransferase (16:1(9Z)/14:0/18:2(9Z,12Z))

Reaction: 1,2-Diacyl-sn-glycerol(16:1(9Z)/14:0) + Phosphatidylethanolamine(22:6(4Z,7Z,10Z,13Z,16Z,19Z)/18:2(9Z,12Z)) = 1-22:6(4Z,7Z,10Z,13Z,16Z,19Z)-2-lysophosphatidylethanolamine + Triacylglycerol (16:1(9Z)/14:0/18:2(9Z,12Z))
Not balanced or not checked.
Compounds:
- 1,2-Diacyl-sn-glycerol(16:1(9Z)/14:0) (MNXM1091519; biggM:12dgr1619Z140)
- Phosphatidylethanolamine(22:6(4Z,7Z,10Z,13Z,16Z,19Z)/18:2(9Z,12Z)) (MNXM1093916; biggM:pe226n3182n6)
- 1-22:6(4Z,7Z,10Z,13Z,16Z,19Z)-2-lysophosphatidylethanolamine (MNXM1091658; biggM:1agpe226)
- Triacylglycerol (16:1(9Z)/14:0/18:2(9Z,12Z)) (MNXM1094188; biggM:tag1619Z140182n6)

The same reaction in each source database:
- BiGG PLDAGAT_HDE_MYRS_LNA_PE_16_c (Phospholipid: diacylglycerol acyltransferase (16:1(9Z)/14:0/18:2(9Z,12Z))): 1-22:6(4Z,7Z,10Z,13Z,16Z,19Z)-2-lysophosphatidylethanolamine + Triacylglycerol (16:1(9Z)/14:0/18:2(9Z,12Z)) = 1,2-Diacyl-sn-glycerol(16:1(9Z)/14:0) + Phosphatidylethanolamine(22:6(4Z,7Z,10Z,13Z,16Z,19Z)/18:2(9Z,12Z))
